galactolipid galactosyltransferase
Rhea reaction RHEA:15921

Enzyme classification: EC 2.4.1.184, galactolipid galactosyltransferase
Equation: 2 a 1,2-diacyl-3-O-(beta-D-galactosyl)-sn-glycerol = a 1,2-diacyl-3-O-[beta-D-galactosyl-(1->6)-beta-D-galactosyl]-sn-glycerol + a 1,2-diacyl-sn-glycerol
Participants:
- 2 x a 1,2-diacyl-3-O-(beta-D-galactosyl)-sn-glycerol [1,2-diacyl-3-β-D-galactosyl-sn-glycerol]: CHEBI:17615; formula C11H16O10R2, charge 0; SMILES [1*]C(=O)OC[C@H](CO[C@@H]1O[C@H](CO)[C@H](O)[C@H](O)[C@H]1O)OC([2*])=O
- a 1,2-diacyl-3-O-[beta-D-galactosyl-(1->6)-beta-D-galactosyl]-sn-glycerol [3-[β-D-galactosyl-(1→6)-β-D-galactosyl]-1,2-diacyl-sn-glycerol]: CHEBI:87082; formula C17H26O15R2, charge 0; SMILES *C(=O)OC[C@H](CO[C@@H]1O[C@H](CO[C@@H]2O[C@H](CO)[C@H](O)[C@H](O)[C@H]2O)[C@H](O)[C@H](O)[C@H]1O)OC(*)=O
- a 1,2-diacyl-sn-glycerol [1,2-diacyl-sn-glycerol]: CHEBI:17815; formula C5H6O5R2, charge 0; SMILES [1*]C(=O)OC[C@H](CO)OC([2*])=O
Reaction SMILES (left to right): [1*]C(=O)OC[C@H](CO[C@@H]1O[C@H](CO)[C@H](O)[C@H](O)[C@H]1O)OC([2*])=O.[1*]C(=O)OC[C@H](CO[C@@H]1O[C@H](CO)[C@H](O)[C@H](O)[C@H]1O)OC([2*])=O>>*C(=O)OC[C@H](CO[C@@H]1O[C@H](CO[C@@H]2O[C@H](CO)[C@H](O)[C@H](O)[C@H]2O)[C@H](O)[C@H](O)[C@H]1O)OC(*)=O.[1*]C(=O)OC[C@H](CO)OC([2*])=O
Status: approved, chemically balanced.
Gene Ontology function: GO:0046480 galactolipid galactosyltransferase activity
Cross-references: MetaCyc RXN-1226; KEGG R04472

Enzymes curated in Swiss-Prot (2 proteins, 2 organisms):
- Arabidopsis thaliana (Mouse-ear cress): SFR2, Galactolipid galactosyltransferase SFR2, chloroplastic (Q93Y07; experimental; PMID:20798281, PMID:25100720)
- Oryza sativa subsp. japonica (Rice): SFR2, Beta-glucosidase-like SFR2, chloroplastic (Q8L6H7; by similarity)

Literature: PMID:15590685, PMID:18466306, PMID:25100720, PMID:14600212, PMID:20798281
